Caption: The susceptible organs and pathways to stress. The red symbols and black arrows imply in distress (electrical foot shock) footprints while the green ones represent IF (Intermittent fasting) traces. Both distress and eustress messages have the joint targets in the body. They are also received and processed by brain. The processed distress signals activate (pro) inflammatory responses and stimulate adrenal glands to over-express corticosterone (CORT) and the committed immune cells to upregulate interleukin 6 (IL-6) and tumor necrosis factor-alpha (TNF-α). IL-6 can also trigger () TNF-α-induced macrophages. Hypothalamic–pituitary–adrenal (HPA) axis is the main targets of these secreted cytokines and subsequent CORT overexpression, adrenal glands hypertrophy and loss of spatial learning and memory. As it has been shown in the figure, the activated sites by distress can potentially suppress via IF () and finally lead to amelioration of cognitive function.
Paper: Intermittent fasting could ameliorate cognitive function against distress by regulation of inflammatory response pathway. Marjan Shojaie, et al. J Adv Res. 2017 Nov;8(6):697-701. PMC5608558, Fig. 5
Pathway figure: The susceptible organs and pathways to stress
